MNXR131174: 1,4-lactonase

Reaction: DL-4-hydroxy caproic acid = gamma-caprolactone + H2O
Mass and charge balanced.
Compounds:
- DL-4-hydroxy caproic acid (MNXM51370; chebi:179643), C6H12O3, charge 0, SMILES CCC(O)CCC(=O)O
- gamma-caprolactone (MNXM54291; chebi:85235), C6H10O2, charge 0, SMILES CCC1CCC(=O)O1
- H2O (WATER; mnx:WATER), H2O, charge 0, SMILES [H]O[H]
EC numbers: 3.1.1.25 (1,4-lactonase)

The same reaction in each source database:
- SABIO-RK 12229: H2O + gamma-Caprolactone = 4-Hydroxyhexanoic acid
